Guanine nucleotide-binding protein subunit alpha-14 (gene GNA14, UniProt P38408, BMDBP02191)

Organism: Bos taurus
Type: enzyme
General function: Involved in GTP binding
Specific function: Guanine nucleotide-binding proteins (G proteins) are involved as modulators or transducers in various transmembrane signaling systems.

Associated metabolites:
Guanine